DST: innate immunity interactions
Curated in InnateDB. Organism: Homo sapiens.

Complex of 7 interactors (physical association). pull down, epithelial cell, cervical cancer cell line, PMID 22483800
IRF1 interacts with DST (transcriptional regulation; DST dna). electrophoretic mobility supershift assay, keratinocyte, epidermis, PMID 15560761
IRF2 interacts with DST (transcriptional regulation; DST dna). electrophoretic mobility supershift assay, keratinocyte, epidermis, PMID 15560761